Pathway figure: Network pharmacology perspective for deciphering potential mechanisms of action of Solanum nigrum L. in bladder cancer
Paper: A network pharmacology perspective for deciphering potential mechanisms of action of Solanum nigrum L. in bladder cancer. Yang Dong, et al. BMC Complement Med Ther. 2021;21:45. PMC7836472, F5
Possible Homo sapiens genes, matched automatically to the figure's text: EGFR, ERBB2, RAF1, MTOR, MYC, ELK1, CCND1, IL6

Caption: The S. nigrum pathway constructed in the present study. Abbreviations: GF, growth factor; RTK, receptor tyrosine kinases; EGF, epidermal growth factor; EGFR, epidermal growth factor receptor; ERBB2, Erb-B2 receptor tyrosine kinase 2; Ras, HRas & KRas proto-oncogene; Raf-1, threonine-protein kinase Raf1; Elk-1, ETS transcription factor ELK1; c-Myc, MYC Proto-Oncogene; c-fos, AP-1 transcription factor subunit; Rb, protein phosphatase 1; E2F, retinoblastoma-associated protein; PI3K, phosphoinositide 3-kinase; mTOR, mechanistic target of rapamycin kinase; HIF-1α hypoxia-inducible factor 1 subunit alpha; NF-κB, nuclear factor kappa B; IκBα, NF-κB inhibitor alpha; AP-1, Jun & FOS proto-oncogene; Bcl-2, Bcl-2 apoptosis regulator; HK, hexokinase; VEGF, vascular endothelial growth factor A; eNOS, endothelial nitric oxide synthase; IL-6, interleukin 6; P53, tumor protein P53
